Reactions and enzymes of one metabolic pathway
1. 2 glutathione + H2O2 = glutathione disulfide + 2 H2O
   enzyme: glutathione-dependent peroxiredoxin (EC 1.11.1.27) [Homo sapiens CP, PRDX6; Mus musculus Cp, Prdx6; Saccharomyces cerevisiae S288C PRX1]; glutathione peroxidase (EC 1.11.1.9) [Homo sapiens CP, GPX1, GPX2, GPX3, GPX4, GPX6; Mus musculus Cp, Gpx1, Gpx2, Gpx3, Gpx4, Gpx6; Saccharomyces cerevisiae S288C GRX1, GRX2, GPX1, URE2; Escherichia coli K-12 btuE; Arabidopsis thaliana GPX2, GPX3, GPX4, GPX5, GPX7, GPX8]
   note: natural substrates
   ids: KEGG R00274; MetaCyc GLUTATHIONE-PEROXIDASE-RXN; SABIO-RK 376; BRENDA BR37185
2. 2 superoxide + 2 H+ = O2 + H2O2
   enzyme: superoxide dismutase (EC 1.15.1.1) [Homo sapiens CYGB, SOD1, SOD3, SOD2; Mus musculus Cygb, Sod1, Sod3, Sod2; Saccharomyces cerevisiae S288C SOD1, SOD2; Escherichia coli K-12 sodC, sodB, sodA; Arabidopsis thaliana CSD1, CSD2, CSD3, FSD1, FSD2, FSD3, MSD1, MSD2; Bacillus subtilis subsp. subtilis str. 168 sodF, sodA]; nitrite reductase (NO-forming) (EC 1.7.2.1)
   note: natural substrates
   ids: KEGG R00275; MetaCyc SUPEROX-DISMUT-RXN; BRENDA BR40380
3. hydrogen peroxide + Fe2+ = hydroxyl radical + OH- + Fe3+
   enzyme: no enzyme assigned
   note: This reaction, which involves hydrogen peroxide and ferrous iron and produces a hydroxyl radical, is known as the Fenton reaction, and was suggested by Haber and Weiss in the 1930s.; natural substrates
   ids: MetaCyc RXN-12540
4. 2 H2O2 = O2 + 2 H2O
   enzyme: no enzyme assigned; chloride peroxidase (EC 1.11.1.10); catalase-peroxidase (EC 1.11.1.21) [Escherichia coli K-12 katG]; catalase (EC 1.11.1.6) [Homo sapiens CAT; Mus musculus Cat; Saccharomyces cerevisiae S288C CTA1, CTT1; Escherichia coli K-12 katE; Arabidopsis thaliana CAT1, CAT2, CAT3; Bacillus subtilis subsp. subtilis str. 168 katA, katE, katX, ydbD]; tyrosinase (EC 1.14.18.1) [Homo sapiens TYR; Mus musculus Tyr]
   note: natural substrates
   ids: KEGG R00009; MetaCyc CATAL-RXN,TRANS-RXN0-474; SABIO-RK 373; BRENDA BR40494
Gene names in square brackets are Swiss-Prot proteins with that EC number.

Pathway: reactive oxygen species degradation (MetaCyc pathway; reactions matched in BKMS-react)